Lipid IV(A) biosynthesis in Akkermansia muciniphila (strain ATCC BAA-835 / DSM 22959 / JCM 33894 / BCRC 81048 / CCUG 64013 / CIP 107961 / Muc)

Class: Glycolipid biosynthesis

Sub-pathway: lipid IV(A) from (3R)-3-hydroxytetradecanoyl-[acyl-carrier-protein] and UDP-N-acetyl-alpha-D-glucosamine
Step 1 of 6: Acyl-[acyl-carrier-protein]--UDP-N-acetylglucosamine O-acyltransferase, gene lpxA (Amuc_0180), UniProt B2ULY0, EC 2.3.1.129
  a (3R)-hydroxyacyl-[ACP] + UDP-N-acetyl-alpha-D-glucosamine = a UDP-3-O-[(3R)-3-hydroxyacyl]-N-acetyl-alpha-D-glucosamine + holo-[ACP] [RHEA:67812]
  Location: Cytoplasm
  Evidence for the pathway: by sequence model
